Curated lipid reactions of one Mus musculus enzyme (SwissLipids):

1. choline alfoscerate + H2O => glycerol + choline phosphate + H+ (RHEA:19546)
2. 1-(9Z-octadecenoyl)-sn-glycero-3-phosphocholine + H2O => choline phosphate + H+ + 1-(9Z-octadecenoyl)-sn-glycerol (RHEA:41092)
3. octadecasphing-4-enine-phosphocholine + H2O => choline phosphate + H+ + octadecasphing-4-enine (RHEA:41096)
4. 1-O-alkyl-sn-glycero-3-phosphocholine + H2O => H+ + 1-O-alkyl-sn-glycerol + choline phosphate (RHEA:36084)
5. H2O + 1-tetradecanoyl-sn-glycero-3-phosphocholine => choline phosphate + H+ + 1-tetradecanoyl-sn-glycerol (RHEA:41000)
6. H2O + 1-(5Z,8Z,11Z,14Z-eicosatetraenoyl)-sn-glycero-3-phosphocholine => H+ + 1-(5Z,8Z,11Z,14Z-eicosatetraenoyl)-sn-glycerol + choline phosphate (RHEA:41004)
7. H2O + 1-hexadecanoyl-sn-glycero-3-phosphocholine => 1-hexadecanoyl-sn-glycerol + H+ + choline phosphate (RHEA:41120)
8. 1-dodecanoyl-sn-glycero-3-phosphocholine + H2O => choline phosphate + H+ + 1-dodecanoyl-sn-glycerol (RHEA:41128)

The entry described above is Enpp6 (Glycerophosphocholine cholinephosphodiesterase ENPP6, Q8BGN3), Mus musculus.